GYG2: pathway-derived functional interactions
Reactome functional interaction network. Organism: Homo sapiens.

GYG2 acts on [catalysis, same complex, shared input] EPM2A.
GYG2 is acted on by [catalysis, same complex, shared input] PPP1R3C.
GYG2 is acted on by [catalysis] AGL, GBE1, NHLRC1, PYGL.
GYG2 is functionally linked, without direction, to [same complex] GYS2.
GYG2 is functionally linked, without direction, to [shared input] RPS27A, UBA52, UBB, UBC.